Slc3a2
Organism: Mus musculus
Protein name: Amino acid transporter heavy chain SLC3A2

Ligands in cell-cell communication lists:
- L-Glutamine: listed by MEBOCOST; metabolite transporter; PMID 33953707, 30671766
- L-Leucine: listed by MEBOCOST; metabolite transporter; PMID 33953707
- L-Serine: listed by MEBOCOST; metabolite transporter; PMID 33269112